EC 2.7.4.27: ([Pyruvate, phosphate dikinase] phosphate) phosphotransferase

Other names: bifunctional dikinase regulatory protein; PPDK regulatory protein; pyruvate, phosphate dikinase regulatory protein
Class: Transferases (EC 2.-.-.-) > Transferring phosphorus-containing groups (EC 2.7.-.-) > Phosphotransferases with a phosphate group as acceptor (EC 2.7.4.-)
Reaction catalysed:
- N(tele)-phospho-L-histidyl/O-phospho-L-threonyl-[pyruvate, phosphate dikinase] + phosphate + H(+) = N(tele)-phospho-L-histidyl/L-threonyl-[pyruvate, phosphate dikinase] + diphosphate
Rhea reactions: N(tele)-phospho-L-histidyl/O-phospho-L-threonyl-[pyruvate, phosphate dikinase] + phosphate + H(+) = N(tele)-phospho-L-histidyl/L-threonyl-[pyruvate, phosphate dikinase] + diphosphate (RHEA:43696)
Comments:
- The enzyme from the plants maize and Arabidopsis is bifunctional and also catalyzes the phosphorylation of pyruvate, phosphate dikinase (EC 2.7.9.1), cf. EC 2.7.11.32.
- Formerly EC 2.7.4.n1.
Cofactors recorded on its proteins: Mg(2+) (1)
Pathways recorded on its proteins:
- Photosynthesis; C4 acid pathway (1)

Swiss-Prot proteins (198 in 186 organisms):
- Acidiphilium cryptum (strain JF-5): Acry_2476 (A5G1D6)
- Afipia carboxidovorans (strain ATCC 49405 / DSM 1227 / KCTC 32145 / OM5) (Oligotropha carboxidovorans): OCA5_c01460 (B6JAK6)
- Agrobacterium fabrum (strain C58 / ATCC 33970) (Agrobacterium tumefaciens (strain C58)): Atu0001 (Q8UJC7)
- Alkaliphilus metalliredigens (strain QYMF): Amet_3020 (A6TSJ2)
- Alkaliphilus oremlandii (strain OhILAs) (Clostridium oremlandii (strain OhILAs)): Clos_1257 (A8MG75)
- Anaplasma marginale (strain Florida): AMF_235 (B9KHZ9)
- Anaplasma marginale (strain St. Maries): AM316 (Q5PBC5)
- Anaplasma phagocytophilum (strain HZ): APH_0961 (Q2GJC2)
- Arabidopsis thaliana (Mouse-ear cress): RP1 (O49562), RP2 (Q9MAC9)
- Bacillus anthracis: BA_4520 (Q81LU1)
- Bacillus anthracis (strain A0248): BAA_4540 (C3P8K2)
- Bacillus anthracis (strain CDC 684 / NRRL 3495): BAMEG_4558 (C3LKX5)
- Bacillus cereus (strain 03BB102): BCA_4407 (C1ESJ0)
- Bacillus cereus (strain AH187): BCAH187_A4429 (B7HPJ5)
- Bacillus cereus (strain AH820): BCAH820_4318 (B7JN21)
- Bacillus cereus (strain ATCC 10987 / NRS 248): BCE_4376 (Q730P0)
- Bacillus cereus (strain ATCC 14579 / DSM 31 / CCUG 7414 / JCM 2152 / NBRC 15305 / NCIMB 9373 / NCTC 2599 / NRRL B-3711): BC_4293 (Q812T2)
- Bacillus cereus (strain B4264): BCB4264_A4413 (B7HCS0)
- Bacillus cereus (strain G9842): BCG9842_B0823 (B7IYE7)
- Bacillus cereus (strain ZK / E33L): BCE33L4044 (Q634P4)
- Bacillus cytotoxicus (strain DSM 22905 / CIP 110041 / 391-98 / NVH 391-98): Bcer98_3022 (A7GSZ1)
- Bacillus licheniformis (strain ATCC 14580 / DSM 13 / JCM 2505 / CCUG 7422 / NBRC 12200 / NCIMB 9375 / NCTC 10341 / NRRL NRS-1264 / Gibson 46): BLi02715 (Q65H78)
- Bacillus mycoides (strain KBAB4) (Bacillus weihenstephanensis): BcerKBAB4_4147 (A9VHS3)
- Bacillus subtilis (strain 168): yqfL (P54470)
- Bacillus thuringiensis (strain Al Hakam): BALH_3887 (A0RIR7)
- Bacillus thuringiensis subsp. konkukian (strain 97-27): BT9727_4034 (Q6HDM4)
- Bacillus velezensis (strain DSM 23117 / BGSC 10A6 / LMG 26770 / FZB42) (Bacillus amyloliquefaciens subsp. plantarum): RBAM_023540 (A7Z6T8)
- Bartonella bacilliformis (strain ATCC 35685 / KC583 / Herrer 020/F12,63): BARBAKC583_0008 (A1UQU4)
- Bartonella henselae (strain ATCC 49882 / DSM 28221 / CCUG 30454 / Houston 1) (Rochalimaea henselae): BH00010 (Q6G5B1)
- Bartonella quintana (strain Toulouse) (Rochalimaea quintana): BQ00010 (Q6G1B4)
- Bartonella tribocorum (strain DSM 28219 / CCUG 45778 / CIP 105476 / IBS 506): BT_0001 (A9IKX8)
- Bdellovibrio bacteriovorus (strain ATCC 15356 / DSM 50701 / NCIMB 9529 / HD100): Bd1093 (Q6MNY2)
- Bradyrhizobium diazoefficiens (strain JCM 10833 / BCRC 13528 / IAM 13628 / NBRC 14792 / USDA 110): blr0637 (Q89WP1)
- Bradyrhizobium sp. (strain BTAi1 / ATCC BAA-1182): BBta_0161 (A5E8G4)
- Bradyrhizobium sp. (strain ORS 278): BRADO0199 (A4YJT8)
- Brucella abortus (strain 2308): BAB1_2068 (Q2YR06)
- Brucella abortus biovar 1 (strain 9-941): BruAb1_2042 (Q57AJ1)
- Brucella anthropi (strain ATCC 49188 / DSM 6882 / CCUG 24695 / JCM 21032 / LMG 3331 / NBRC 15819 / NCTC 12168 / Alc 37) (Ochrobactrum anthropi): Oant_0853 (A6WX71)
- Brucella canis (strain ATCC 23365 / NCTC 10854 / RM-666): BCAN_A2113 (A9M9F0)
- Brucella melitensis biotype 1 (strain ATCC 23456 / CCUG 17765 / NCTC 10094 / 16M): BMEI2060 (P67193)
- Brucella melitensis biotype 2 (strain ATCC 23457): BMEA_A2129 (C0RFV5)
- Brucella ovis (strain ATCC 25840 / 63/290 / NCTC 10512): BOV_1987 (A5VT25)
- Brucella suis biovar 1 (strain 1330): BS1330_I2061 (P67194)
- Caldanaerobacter subterraneus subsp. tengcongensis (strain DSM 15242 / JCM 11007 / NBRC 100824 / MB4) (Thermoanaerobacter tengcongensis): TTE0980 (Q8RB44)
- Carboxydothermus hydrogenoformans (strain ATCC BAA-161 / DSM 6008 / Z-2901): CHY_0442 (Q3AEY1)
- Caulobacter vibrioides (strain ATCC 19089 / CIP 103742 / CB 15) (Caulobacter crescentus): CC_0001 (Q9AC59)
- Chelativorans sp. (strain BNC1): Meso_3478 (Q11CM6)
- Chloroflexus aurantiacus (strain ATCC 29364 / DSM 637 / Y-400-fl): Chy400_3210 (B9LB15)
- Chloroflexus aurantiacus (strain ATCC 29366 / DSM 635 / J-10-fl): Caur_2965 (A9WG10)
- Citrifermentans bemidjiense (strain ATCC BAA-1014 / DSM 16622 / JCM 12645 / Bem) (Geobacter bemidjiensis): Gbem_0242 (B5E9X5)
- Clostridioides difficile (strain 630) (Peptoclostridium difficile): CD630_24110 (Q181Z6)
- Clostridium beijerinckii (strain ATCC 51743 / NCIMB 8052) (Clostridium acetobutylicum): Cbei_4901 (A6M327)
- Clostridium botulinum (strain 657 / Type Ba4): CLJ_B3950 (C3KWG3)
- Clostridium botulinum (strain ATCC 19397 / Type A): CLB_3704 (A7FZF4)
- Clostridium botulinum (strain Alaska E43 / Type E3): CLH_3298 (B2V110)
- Clostridium botulinum (strain Eklund 17B / Type B): CLL_A3504 (B2TR90)
- Clostridium botulinum (strain Hall / ATCC 3502 / NCTC 13319 / Type A): CBO3611 (A5I7Y4)
- Clostridium botulinum (strain Kyoto / Type A2): CLM_4116 (C1FNL3)
- Clostridium botulinum (strain Langeland / NCTC 10281 / Type F): CLI_3856 (A7GJK7)
- Clostridium botulinum (strain Loch Maree / Type A3): CLK_3095 (B1KU80)
- Clostridium botulinum (strain Okra / Type B1): CLD_0863 (B1IHN7)
- Clostridium perfringens (strain 13 / Type A): CPE2242 (Q8XI79)
- Clostridium perfringens (strain SM101 / Type A): CPR_0076 (Q0SWW1)
- Clostridium tetani (strain Massachusetts / E88): CTC_00122 (Q899P8)
- Cutibacterium acnes (strain DSM 16379 / KPA171202) (Propionibacterium acnes): PPA2049 (Q6A651)
- Desulfitobacterium hafniense (strain DSM 10664 / DCB-2): Dhaf_4252 (B8FUI8)
- Desulfitobacterium hafniense (strain Y51): DSY3081 (Q24SX2)
- Desulfotalea psychrophila (strain LSv54 / DSM 12343): DP1369 (Q6ANH6)
- Ehrlichia canis (strain Jake): Ecaj_0207 (Q3YSP8)
- Ehrlichia chaffeensis (strain ATCC CRL-10679 / Arkansas): ECH_0895 (Q2GFU3)
- Ehrlichia ruminantium (strain Gardel): ERGA_CDS_02020 (Q5FFG2)
- Ehrlichia ruminantium (strain Welgevonden): Erum2050 (Q5HBX0)
- Ehrlichia sennetsu (strain ATCC VR-367 / Miyayama) (Neorickettsia sennetsu): NSE_0324 (Q2GE82)
- Enterococcus faecalis (strain ATCC 700802 / V583): EF_1026 (Q836T1), EF_2419 (Q831T1)
- Erythrobacter litoralis (strain HTCC2594): ELI_13000 (Q2N6J9)
- Geobacillus kaustophilus (strain HTA426): GK2484 (Q5KX17)
- Geobacillus sp. (strain WCH70): GWCH70_2417 (C5D4S1)
- Geobacillus thermodenitrificans (strain NG80-2): GTNG_2421 (A4IR12)
- Geobacter metallireducens (strain ATCC 53774 / DSM 7210 / GS-15): Gmet_3384 (Q39Q78)
- Geobacter sp. (strain M21): GM21_0226 (C6DY36)
- Geobacter sulfurreducens (strain ATCC 51573 / DSM 12127 / PCA): GSU0450 (Q74G02)
- Geotalea daltonii (strain DSM 22248 / JCM 15807 / FRC-32) (Geobacter daltonii): Geob_0410 (B9LZ47)
- Geotalea uraniireducens (strain Rf4) (Geobacter uraniireducens): Gura_4292 (A5G9G7)
- Gillisella ampelina (strain ATCC BAA-846 / DSM 112012 / S4) (Agrobacterium vitis): Avi_0001 (B9JXT9)
- Granulibacter bethesdensis (strain ATCC BAA-1260 / CGDNIH1): GbCGDNIH1_0003 (Q0BWA1)
- Halalkalibacterium halodurans (strain ATCC BAA-125 / DSM 18197 / FERM 7344 / JCM 9153 / C-125) (Bacillus halodurans): BH1373 (Q9KD46)
- Halothermothrix orenii (strain H 168 / OCM 544 / DSM 9562): Hore_12430 (B8CXH4)
- Hyphomonas neptunium (strain ATCC 15444): HNE_0001 (Q0C6A8)
- Lacticaseibacillus casei (strain BL23) (Lactobacillus casei): LCABL_17380 (B3WEL8)
- Lacticaseibacillus paracasei (strain ATCC 334 / BCRC 17002 / CCUG 31169 / CIP 107868 / KCTC 3260 / NRRL B-441) (Lactobacillus paracasei): LSEI_1522 (Q038S5)
- Lactiplantibacillus plantarum (strain ATCC BAA-793 / NCIMB 8826 / WCFS1) (Lactobacillus plantarum): lp_1974 (Q88VR4)
- Lactobacillus acidophilus (strain ATCC 700396 / NCK56 / N2 / NCFM): LBA1206 (Q5FJT2)
- Lactobacillus delbrueckii subsp. bulgaricus (strain ATCC 11842 / DSM 20081 / BCRC 10696 / JCM 1002 / NBRC 13953 / NCIMB 11778 / NCTC 12712 / WDCM 00102 / Lb 14): Ldb1256 (Q1G9W1)
- Lactobacillus delbrueckii subsp. bulgaricus (strain ATCC BAA-365 / Lb-18): LBUL_1174 (Q04A15)
- Lactobacillus gasseri (strain ATCC 33323 / DSM 20243 / BCRC 14619 / CIP 102991 / JCM 1131 / KCTC 3163 / NCIMB 11718 / NCTC 13722 / AM63): LGAS_1123 (Q042X7)
- Lactobacillus helveticus (strain DPC 4571): lhv_1306 (A8YVN2)
- Lactobacillus johnsonii (strain CNCM I-12250 / La1 / NCC 533): LJ_1326 (Q74IY4)
- Latilactobacillus sakei subsp. sakei (strain 23K) (Lactobacillus sakei subsp. sakei): LCA_0872 (Q38XA8), LCA_1143 (Q38WI8)
- Levilactobacillus brevis (strain ATCC 367 / BCRC 12310 / CIP 105137 / JCM 1170 / LMG 11437 / NCIMB 947 / NCTC 947) (Lactobacillus brevis): LVIS_0743 (Q03SD6)
- Ligilactobacillus salivarius (strain UCC118) (Lactobacillus salivarius): LSL_0699 (Q1WU26)
- Listeria innocua serovar 6a (strain ATCC BAA-680 / CLIP 11262): lin1494 (P67196), lin1980 (Q92AE2)
- Listeria monocytogenes serotype 4b (strain F2365): LMOf2365_1476 (Q71ZL3), LMOf2365_1895 (Q71YF0)
- Listeria monocytogenes serovar 1/2a (strain ATCC BAA-679 / EGD-e): lmo1457 (P67195), lmo1866 (Q8Y634)
- Listeria welshimeri serovar 6b (strain ATCC 35897 / DSM 20650 / CCUG 15529 / CIP 8149 / NCTC 11857 / SLCC 5334 / V8): lwe1472 (A0AIQ8), lwe1885 (A0AJX1)
- Lysinibacillus sphaericus (strain C3-41): Bsph_3704 (B1HTI4)
- Maricaulis maris (strain MCS10) (Caulobacter maris): Mmar10_2974 (Q0AKD8)
- Mesorhizobium japonicum (strain LMG 29417 / CECT 9101 / MAFF 303099) (Mesorhizobium loti (strain MAFF 303099)): mlr4488 (Q98DY5)
- Moorella thermoacetica (strain ATCC 39073 / JCM 9320): Moth_0606 (Q2RKV3)
- Nitrobacter hamburgensis (strain DSM 10229 / NCIMB 13809 / X14): Nham_0112 (Q1QRY4)
- Nitrobacter winogradskyi (strain ATCC 25391 / DSM 10237 / CIP 104748 / NCIMB 11846 / Nb-255): Nwi_0102 (Q3SWH1)
- Novosphingobium aromaticivorans (strain ATCC 700278 / DSM 12444 / CCUG 56034 / CIP 105152 / NBRC 16084 / F199): Saro_0117 (Q2GC57)
- Oceanobacillus iheyensis (strain DSM 14371 / CIP 107618 / JCM 11309 / KCTC 3954 / HTE831): OB1946 (Q8EPY4)
- Oryza sativa subsp. indica (Rice): PDRP1 (A2YM35)
- Oryza sativa subsp. japonica (Rice): PDRP1 (Q8GVP6)
- Paramagnetospirillum magneticum (strain ATCC 700264 / AMB-1) (Magnetospirillum magneticum): amb4549 (Q2VYH2)
- Pediococcus pentosaceus (strain ATCC 25745 / CCUG 21536 / LMG 10740 / 183-1w): PEPE_1110 (Q03F57)
- Pelagibacter ubique (strain HTCC1062): SAR11_0343 (Q4FNS3)
- Pelobacter propionicus (strain DSM 2379 / NBRC 103807 / OttBd1): Ppro_2958 (A1AT85)
- Rhizobium etli (strain ATCC 51251 / DSM 11541 / JCM 21823 / NBRC 15573 / CFN 42): RHE_CH00001 (Q2KEA1)
- Rhizobium etli (strain CIAT 652): RHECIAT_CH0000002 (B3PVT2)
- Rhizobium johnstonii (strain DSM 114642 / LMG 32736 / 3841) (Rhizobium leguminosarum bv. viciae): RL0001 (Q1MNF6)
- Rhizobium leguminosarum bv. trifolii (strain WSM2304): Rleg2_3935 (B5ZV51)
- Rhizobium meliloti (strain 1021) (Ensifer meliloti) (Sinorhizobium meliloti): R00001 (Q92TF2)
- Rhizorhabdus wittichii (strain DSM 6014 / CCUG 31198 / JCM 15750 / NBRC 105917 / EY 4224 / RW1) (Sphingomonas wittichii): Swit_2832 (A5VA69)
- Rhodopseudomonas palustris (strain ATCC BAA-98 / CGA009): RPA0298 (Q6ND11)
- Rhodopseudomonas palustris (strain BisA53): RPE_0380 (Q07UP5)
- Rhodopseudomonas palustris (strain BisB18): RPC_0294 (Q21CL7)
- Rhodopseudomonas palustris (strain BisB5): RPD_0426 (Q13E25)
- Rhodopseudomonas palustris (strain HaA2): RPB_0395 (Q2J354)
- Rhodopseudomonas palustris (strain TIE-1): Rpal_0300 (B3Q8B1)
- Rhodospirillum rubrum (strain ATCC 11170 / ATH 1.1.1 / DSM 467 / LMG 4362 / NCIMB 8255 / S1): Rru_A3615 (Q2RN86)
- Rickettsia africae (strain ESF-5): RAF_ORF0001 (C3PM29)
- Rickettsia akari (strain Hartford): A1C_00005 (A8GLR3)
- Rickettsia bellii (strain OSU 85-389): A1I_00005 (A8GUB7)
- Rickettsia bellii (strain RML369-C): RBE_0001 (Q1RKN2)
- Rickettsia canadensis (strain McKiel): A1E_00005 (A8EX71)
- Rickettsia conorii (strain ATCC VR-613 / Malish 7): RC0001 (Q92JR6)
- Rickettsia felis (strain ATCC VR-1525 / URRWXCal2) (Rickettsia azadi): RF_0001 (Q4UNK5)
- Rickettsia massiliae (strain Mtu5): RMA_0001 (A8F0B8)
- Rickettsia peacockii (strain Rustic): RPR_00005 (C4K0B5)
- Rickettsia prowazekii (strain Madrid E): RP001 (Q9ZEE1)
- Rickettsia rickettsii (strain Iowa): RrIowa_0001 (B0BVQ7)
- Rickettsia rickettsii (strain Sheila Smith): A1G_00005 (A8GQC2)
- Rickettsia typhi (strain ATCC VR-144 / Wilmington): RT0001 (Q68Y01)
- Shouchella clausii (strain KSM-K16) (Alkalihalobacillus clausii): ABC1687 (Q5WHD3)
- Sinorhizobium fredii (strain NBRC 101917 / NGR234): NGR_c33500 (C3MB71)
- Sinorhizobium medicae (strain WSM419) (Ensifer medicae): Smed_3209 (A6UEF3)
- Sorangium cellulosum (strain So ce56) (Polyangium cellulosum (strain So ce56)): sce5851 (A9G8M9)
- Sphingopyxis alaskensis (strain DSM 13593 / LMG 18877 / RB2256) (Sphingomonas alaskensis): Sala_2842 (Q1GP75)
- Staphylococcus aureus: O05337
- Staphylococcus aureus (strain COL): SACOL1620 (Q5HFJ7)
- Staphylococcus aureus (strain JH1): SaurJH1_1655 (A6U235)
- Staphylococcus aureus (strain JH9): SaurJH9_1621 (A5IT91)
- Staphylococcus aureus (strain MRSA252): SAR1640 (Q6GGD6)
- Staphylococcus aureus (strain MSSA476): SAS1501 (Q6G903)
- Staphylococcus aureus (strain MW2): MW1515 (P67201)
- Staphylococcus aureus (strain Mu3 / ATCC 700698): SAHV_1550 (A7X2W0)
- Staphylococcus aureus (strain Mu50 / ATCC 700699): SAV1563 (P67199)
- Staphylococcus aureus (strain N315): SA1392 (P67200)
- Staphylococcus aureus (strain NCTC 8325 / PS 47): SAOUHSC_01664 (Q2FY10)
- Staphylococcus aureus (strain Newman): NWMN_1466 (A6QHA6)
- Staphylococcus aureus (strain USA300 / TCH1516): USA300HOU_1565 (A8Z4A3)
- Staphylococcus aureus (strain USA300): SAUSA300_1523 (Q2FGG0)
- Staphylococcus aureus (strain bovine RF122 / ET3-1): SAB1435c (Q2YT16)
- Staphylococcus carnosus (strain TM300): Sca_1185 (B9DNM2)
- Staphylococcus epidermidis (strain ATCC 12228 / FDA PCI 1200): SE_1250 (Q8CSD7), SE_2159 (Q8CR12)
- Staphylococcus epidermidis (strain ATCC 35984 / DSM 28319 / BCRC 17069 / CCUG 31568 / BM 3577 / RP62A): SERP1129 (Q5HNY5), SERP2169 (Q5HL18)
- Staphylococcus haemolyticus (strain JCSC1435): SH0442 (Q4L9C4), SH1353 (Q4L6R3)
- Staphylococcus saprophyticus subsp. saprophyticus (strain ATCC 15305 / DSM 20229 / NCIMB 8711 / NCTC 7292 / S-41): SSP0181 (Q4A0R6), SSP1193 (Q49Y06)
- Streptococcus agalactiae serotype III (strain NEM316): gbs1715 (Q8E3P1)
- Streptococcus agalactiae serotype Ia (strain ATCC 27591 / A909 / CDC SS700): SAK_1683 (Q3JZL8)
- Streptococcus agalactiae serotype V (strain ATCC BAA-611 / 2603 V/R): SAG1671 (Q8DY22)
- Streptococcus gordonii (strain Challis / ATCC 35105 / BCRC 15272 / CH1 / DL1 / V288): SGO_0812 (A8AWF1)
- Streptococcus sanguinis (strain SK36): SSA_1055 (A3CMR4)
- Streptococcus uberis (strain ATCC BAA-854 / 0140J): SUB1520 (B9DVG9)
- Symbiobacterium thermophilum (strain DSM 24528 / JCM 14929 / IAM 14863 / T): STH585 (Q67RX3)
- Syntrophomonas wolfei subsp. wolfei (strain DSM 2245B / Goettingen): Swol_0347 (Q0B016), Swol_1513 (Q0AWT8)
- Syntrophotalea carbinolica (strain DSM 2380 / NBRC 103641 / GraBd1) (Pelobacter carbinolicus): Pcar_2438 (Q3A1T0)
- Thermoanaerobacter pseudethanolicus (strain ATCC 33223 / 39E) (Clostridium thermohydrosulfuricum): Teth39_1359 (B0KA48)
- Thermoanaerobacter sp. (strain X514): Teth514_1350 (B0K714)
- Trichlorobacter lovleyi (strain ATCC BAA-1151 / DSM 17278 / SZ) (Geobacter lovleyi): Glov_0997 (B3E5Z6)
- Wolbachia pipientis subsp. Culex pipiens (strain wPip): WP0486 (B3CPU1)
- Wolbachia pipientis wMel: WD_0341 (Q73I41)
- Wolbachia sp. subsp. Brugia malayi (strain TRS): Wbm0633 (Q5GS03)
- Wolbachia sp. subsp. Drosophila simulans (strain wRi): WRi_004470 (C0R2U3)
- Zea mays (Maize): PDRP1 (Q195N6)
